Enzyme: mRNA (2'-O-methyladenosine-N6-)-methyltransferase
EC 2.1.1.62
Class: Transferases > Transferring one-carbon groups > Methyltransferases
Systematic name: S-adenosyl-L-methionine:mRNA (2'-O-methyladenosine-N6-)-methyltransferase
Also called: messenger ribonucleate 2'-O-methyladenosine NG-methyltransferase; S-adenosyl-L-methionine:mRNA (2'-O-methyladenosine-6-N-)-methyltransferase

Reaction
- S-adenosyl-L-methionine + a 5-(N7-methyl 5-triphosphoguanosine)-2'-O-methyladenosine-[mRNA] = S-adenosyl-L-homocysteine + a 5-(N7-methyl 5-triphosphoguanosine)-N6,2'-O-dimethyladenosine-[mRNA]

Reactions in KEGG
- S-Adenosyl-L-methionine + m7G(5')pppAm-mRNA <=> S-Adenosyl-L-homocysteine + m7G(5')pppm6Am-mRNA (R03788)

Substrates
- S-adenosyl-L-methionine; 5-(N7-methyl 5-triphosphoguanosine)-2'-O-methyladenosine-[mRNA]

Products
- S-adenosyl-L-homocysteine; 5-(N7-methyl 5-triphosphoguanosine)-N6,2'-O-dimethyladenosine-[mRNA]

Orthologs
- mRNA (2'-O-methyladenosine-N6-)-methyltransferase (PCIF1, K17584): human PCIF1

History
- EC 2.1.1.62 created 1982

References
- Keith JM et al. HeLa cell RNA (2'-O-methyladenosine-N6-)-methyltransferase specific for the capped 5'-end of messenger RNA. J Biol Chem 253:5033-9 (1978) PMID:670176
- Mauer J et al. Reversible methylation of m(6)Am in the 5' cap controls mRNA stability. Nature 541:371-375 (2017) PMID:28002401
